Regulon: degU regulon
Organism: Bacillus subtilis subsp. subtilis str. 168
Source: Abasy Atlas
Regulator gene: BSU35490, two-component response regulator

Activated targets (51):
- ywqC (BSU36260), capsular polysaccharide biosynthesis protein YwqC: weak evidence
- ywqF (BSU36230), UDP-glucose 6-dehydrogenase YwqF: weak evidence
- ywqE (BSU36240), tyrosine-protein phosphatase YwqE: weak evidence
- ywqD (BSU36250), maintenance protein tyrosine kinase involved in biofilm formation: weak evidence
- yitP (BSU11070), hypothetical protein: weak evidence
- yvyF (BSU35440), hypothetical protein: weak evidence
- yvyG (BSU35420), hypothetical protein: weak evidence
- yitO (BSU11055), hypothetical protein: weak evidence
- yitM (BSU11040), hypothetical protein: weak evidence
- csrA (BSU35370), carbon storage regulator homolog: weak evidence
- bpr (BSU15300), bacillopeptidase F: weak evidence
- yviE (BSU35390), hypothetical protein: weak evidence
- capA (BSU35880), capsular polyglutamate synthetase (acid resistance): weak evidence
- capB (BSU35900), capsular polyglutamate synthetase (ATP-dependent amide ligase): weak evidence
- capC (BSU35890), capsular polyglutamate amide ligase/translocase subunit: weak evidence
- sipT (BSU14410), signal peptidase I T: weak evidence
- nprB (BSU11100), neutral protease B: weak evidence
- yukC (BSU31890), hypothetical protein: weak evidence
- comK (BSU10420), competence transcription factor: weak evidence
- yukB (BSU31875), Ftsk domain-containing protein YukB: weak evidence
- yueC (BSU31850), hypothetical protein: weak evidence
- yueB (BSU31860), bacteriophage SPP1 adsorption protein YueB: weak evidence
- yueD (BSU31840), benzil reductase: weak evidence
- degQ (BSU31720), degradation enzyme regulation protein DegQ: weak evidence
- degS (BSU35500), signal transduction histidine-protein kinase/phosphatase DegS: weak evidence
- degU (BSU35490), transcriptional regulatory protein DegU: weak evidence
- sacB (BSU34450), levansucrase: weak evidence
- sacY (BSU38420), levansucrase and sucrase synthesis operon antiterminator: weak evidence
- sacX (BSU38410), negative regulator of SacY activity: weak evidence
- fliW (BSU35380), assembly factor of the flagellum: weak evidence
- BSU35239, pseudo: weak evidence
- yukE (BSU31910), hypothetical protein: weak evidence
- yveA (BSU34470), aspartate-proton symporter: weak evidence
- ywtC (BSU35870), factor required extrachromosomal elements maintenance: weak evidence
- ycdA (BSU02780), lipoprotein: weak evidence
- yvzA (BSU34830), hypothetical protein: weak evidence
- aprE (BSU10300), subtilisin E: weak evidence
- minJ (BSU35220), cell division topological determinant MinJ: weak evidence
- swrAA (BSU35230), pseudo: weak evidence
- comFC (BSU35450), ComF operon protein 3: weak evidence
- yvcA (BSU34850), lipoprotein: weak evidence
- yvcB (BSU34840), hypothetical protein: weak evidence
- epr (BSU38400), minor extracellular protease epr: weak evidence
- yukD (BSU31900), ubiquitin-like protein YukD: weak evidence
- comFA (BSU35470), ComF operon protein 1: weak evidence
- comFB (BSU35460), ComF operon protein 2: weak evidence
- yuaB (BSU31080), hypothetical protein: weak evidence
- flgK (BSU35410), flagellar hook-associated protein 1: weak evidence
- levB (BSU34460), levanbiose-producing levanase: weak evidence
- flgM (BSU35430), negative regulator of flagellin synthesis: weak evidence
- flgL (BSU35400), flagellar hook-associated protein 3: weak evidence

Repressed targets (37):
- ylxG (BSU16280), flagellar hook capping protein: weak evidence
- ylxF (BSU16260), FlaA locus 22.9 kDa protein: weak evidence
- ylxH (BSU16410), flagellum site-determining protein YlxH: weak evidence
- yxjI (BSU38940), hypothetical protein: weak evidence
- yxjJ (BSU38930), hypothetical protein: weak evidence
- flhB (BSU16380), flagellar biosynthetic protein FlhB: weak evidence
- flhA (BSU16390), flagellar biosynthesis protein FlhA: weak evidence
- flhF (BSU16400), flagellar biosynthesis protein FlhF: weak evidence
- cheW (BSU16440), chemotaxis protein CheW: weak evidence
- sigD (BSU16470), RNA polymerase sigma-D factor: weak evidence
- cheY (BSU16330), chemotaxis protein CheY: weak evidence
- cheD (BSU16460), chemoreceptor glutamine deamidase CheD: weak evidence
- cheB (BSU16420), chemotaxis response regulator protein-glutamate methylesterase: weak evidence
- cheC (BSU16450), Chey-P phosphatase CheC: weak evidence
- cheA (BSU16430), chemotaxis protein CheA: weak evidence
- ylzI (BSU16299), hypothetical protein: weak evidence
- wapA (BSU39230), wall-associated protein: weak evidence
- wapI (BSU39220), antitoxin of WapA tRNase: weak evidence
- yloA (BSU15640), hypothetical protein: weak evidence
- fliY (BSU16320), flagellar motor switch phosphatase FliY: weak evidence
- fliZ (BSU16340), flagellar biosynthetic protein FliZ: weak evidence
- fliP (BSU16350), flagellar biosynthetic protein FliP: weak evidence
- fliR (BSU16370), flagellar biosynthetic protein FliR: weak evidence
- fliM (BSU16310), flagellar motor switch protein FliM: weak evidence
- fliL (BSU16300), flagellar protein FliL: weak evidence
- fliI (BSU16240), flagellum-specific ATP synthase: weak evidence
- fliH (BSU16230), flagellar assembly protein FliH: weak evidence
- fliK (BSU16270), flagellar hook-length control protein: weak evidence
- fliJ (BSU16250), flagellar FliJ protein: weak evidence
- fliE (BSU16200), flagellar hook-basal body complex protein FliE: weak evidence
- fliG (BSU16220), flagellar motor switch protein FliG: weak evidence
- fliF (BSU16210), flagellar M-ring protein: weak evidence
- fliQ (BSU16360), flagellar biosynthetic protein FliQ: weak evidence
- swrB (BSU16480), coupling factor for flagellin transcription and translation: weak evidence
- flgC (BSU16190), flagellar basal-body rod protein FlgC: weak evidence
- flgB (BSU16180), flagellar basal body rod protein FlgB: weak evidence
- flgG (BSU16290), flagellar basal-body rod protein FlgG: weak evidence
